OpaB, Cytochrome P450 (MITE MITE0000365; uniprot A0A0C1E1L9, genpept KIA75457.1)

Organism: Aspergillus ustus
Cluster: oxepinamide F (MIBiG BGC0002208)

Reaction 1: ring expansion. Oxidative benzene ring expansion during oxepinamide biosynthesis
  CCC(C)C1NC(=O)C(Cc2ccccc2)n2c1nc1ccccc1c2=O => CCC(C)C1NC(=O)C(Cc2ccccc2)n2c1nc1c(c2=O)C=CC=CO1
  reaction SMARTS: [#6:1]1:[#6:5]:[#6:6]:[#6:4](-[#6:7]-[#6:8]2-[#6:9](=[#8:26])-[#7:10]-[#6:11](-[#6:22](-[#6:25])-[#6:23]-[#6:24])-[#6:12]3:[#7:14]:[#6:15]4:[#6:18]:[#6:19]:[#6:20]:[#6:21]:[#6:16]:4:[#6:17](=[#8:27]):[#7:13]-2:3):[#6:2]:[#6:3]:1>>[#6:1]1:[#6:5]:[#6:6]:[#6:4](-[#6:7]-[#6:8]2-[#6:9](=[#8:26])-[#7:10]-[#6:11](-[#6:22](-[#6:25])-[#6:23]-[#6:24])-[#6:12]3:[#7:14]:[#6:15]4-[#8]-[#6:18]=[#6:19]-[#6:20]=[#6:21]-[#6:16]:4:[#6:17](=[#8:27]):[#7:13]-2:3):[#6:2]:[#6:3]:1
  evidence: Heterologous expression; doi:10.1038/s41467-020-18713-0

References: doi:10.1038/s41467-020-18713-0